Pathway figure: NAT10 plays a critical role in cancer
Paper: The role and mechanism of NAT10‐mediated ac4C modification in tumor development and progression. Zhuoran Gu, et al. MedComm (2020). 2024 Dec;5(12). PMC11617596, F3
Text mining of the figure suggests these Homo sapiens genes: NAT10, MAST1, TFAP2A, FOXM1, AHNAK, MITF, ANKZF1, CEBPB, YTHDC1, FNTB, AXL, NOTCH3

Caption: NAT10 plays a critical role in cancer. ac4C plays a positive role in regulating the progression of various cancers as illustrated. In bladder cancer, NAT10 is activated by NF‐κB signaling, promotes the expression of BCL9L, SOX4, AKT1 through ac4C to inhibit apoptosis of cancer cells. It also mediated DNA damage repair and chemotherapy resistance through ac4C modification of AHNAK and p21. In breast cancer, NAT10 promoted tumor chemoresistance by regulating the activation of EMT and ac4C modification of MDR1 and BCRP. Radiotherapy‐ and chemotherapy‐mediated DNA damage activates the ac4C modification of MORC2 to regulate the cell cycle, enhancing treatment resistance. In cervical cancer, NAT10 is transcriptionally activated by HOXC8, and it regulates the expression of GLUT4 and KHK by enhancing the ac4C modification of FOXP1, thus promoting tumor lactate production and the development of immunosuppressive microenvironment. In addition, NAT10 can be suppressed by circMAST1, affecting the stability of the critical transcription factor YAP1. In colorectal cancer, upregulation of NAT10 promotes ac4C modification of FSP1 to facilitate ferroptosis resistance and stimulates WNT/β‐catenin pathway via KIF23. In various tumors, NAT10 mediates tumor progression, metastasis, therapy resistance, and the formation of immunosuppressive microenvironment by promoting ac4C activation of downstream oncogenic pathways. Khib, lysine 2‐hydroxyisobutyrylation; MITF, microphthalmia‐associated transcription factor; EMT, epithelial–mesenchymal transition; ER stress, endoplasmic reticulum stress; MDSC, myeloid‐derived suppressor cell; ANKZF1, ankyrin repeat and zinc finger peptidyl TRNA hydrolase 1; YWHAE, tyrosine 3‐monooxygenase/tryptophan 5‐monooxygenase; FSP1, ferroptosis suppressor protein 1; KIF23, kinesin family member 23; NOTCH3, Notch receptor 3; MDM2, the murine double minute 2; SEPT9, septin 9; AXL, AXL receptor tyrosine kinase; FNTB, the farnesyltransferase subunit beta gene; YTHDC1, YTH N6‐methYLADENOSINE RNA BINDING PROTEIN C1; m6A, N(6)‐methyladenosine; CEBPB, CCAAT enhancer binding protein beta; FOXM1, Forkhead box M1; TFAP2A, transcription factor AP‐2 alpha; HNRNPUL1, heterogeneous nuclear ribonucleoprotein U like 1; FOXP1, Forkhead box P1; GLUT4, glucose transporter 4; KHK, ketohexokinase; MORC2, MORC family CW‐type zinc finger 2; MDR1, breast cancer resistance protein 1; BCRP, breast cancer resistance protein; BCL9L, B‐cell lymphoma 9‐like
